cellulose 1,4-beta-cellobiosidase (non-reducing end) (EC 3.2.1.91): catalytic mechanism

Cellobiohydrolase enzymes depolymerise cellulose into its fundamental repeating unit of two glucose molecules (cellobiose). These enzymes are key components of fungal cellulase multienzyme systems; together with randomly-acting endo-1,4-beta-glucanases (which cut internal beta-1,4-glucosidic bonds) they hydrolyse cellulose via a processive mechanism, forming cellobiose as a major product. Cellobiose is then converted by beta-glucosidases to glucose; the latter product may further be fermented to ethanol or other liquid fuels and chemicals. These enzymes suffer from inhibition by this product, which lingers in the enzymes’ active sites and thus delays their catalytic cycles. Cellobiose accumulates over the course of the reaction unless removed by an enzyme such as beta-glucosidase, which cleaves cellobiose yielding two glucose molecules. This entry represents the Glycoside hydrolase, family 7 (GH7).
Reference protein: Exoglucanase 1, cbh1 (P62694) of Trichoderma reesei (Filamentous fungus) (Hypocrea jecorina)
Reaction: water (CHEBI:15377) + cellotetraose (CHEBI:62974) => 2 cellobiose (CHEBI:17057)

Catalytic residues:
- Asp231 (Asp214 in PDB 1cel chain A, CATH 2.70.100.10): modifies pKa
- Glu229 (Glu212 in PDB 1cel chain A, CATH 2.70.100.10): covalent catalysis
- Glu234 (Glu217 in PDB 1cel chain A, CATH 2.70.100.10): proton shuttle (general acid/base)
- His245 (His228 in PDB 1cel chain A, CATH 2.70.100.10): modifies pKa

Mechanism proposal 1 (rating 3 of 3): Mechanism thought to be similar (but not identical) to that of the non-homologous alpha-amylase. The two glutamate residues act as the catalytic nucleophile (Glu212) and general acid/base (Glu217), whereas the aspartate and histidine are thought to modulate the pKa of the catalytic nucleophile. It has been determined that Asp214 and His228 are also critical in shuttling the catalytic water molecule from the bulk solvent into the active site. The water channel has been shown to involve Glu212, Asp214, Thr226, and His228. In the protein's ground state, Glu212 is negatively charged; Asp214 and Glu217 are protonated.
Step 1. 
References: The three-dimensional structure of the cellobiohydrolase Cel7A fromAspergillus fumigatusat 1.5 Å resolution (PMID:25615982); Investigation of an “alternate water supply system” in enzymatic hydrolysis in the processive endocellulase Cel7A from R asamsonia emersonii by molecular dynamics simulation (PMID:27696356); N-linked glycosylation of recombinant cellobiohydrolase I (Cel7A) fromPenicillium verruculosumand its effect on the enzyme activity (PMID:26301455); Kinetics of Cellobiohydrolase (Cel7A) Variants with Lowered Substrate Affinity (PMID:25271162); The three-dimensional crystal structure of the catalytic core of cellobiohydrolase I from Trichoderma reesei. (PMID:8036495); Deciphering the Effect of the Different N-Glycosylation Sites on the Secretion, Activity, and Stability of Cellobiohydrolase I from Trichoderma reesei (PMID:24747898); The Tryptophan Residue at the Active Site Tunnel Entrance of Trichoderma reesei Cellobiohydrolase Cel7A Is Important for Initiation of Degradation of Crystalline Cellulose (PMID:23532843); Small Angle Neutron Scattering Reveals pH-dependent Conformational Changes in Trichoderma reesei Cellobiohydrolase I: IMPLICATIONS FOR ENZYMATIC ACTIVITY (PMID:21784865); High Speed Atomic Force Microscopy Visualizes Processive Movement of Trichoderma reesei Cellobiohydrolase I on Crystalline Cellulose (PMID:19858200); Joint X-ray crystallographic and molecular dynamics study of cellobiohydrolase I fromTrichoderma harzianum: deciphering the structural features of cellobiohydrolase catalytic activity (PMID:23114223); Hypocrea jecorina (Trichoderma reesei) Cel7A as a molecular machine: A docking study (PMID:16001418); The relationship between thermal stability and pH optimum studied with wild-type and mutant Trichoderma reesei cellobiohydrolase Cel7A. (PMID:12603317); Structural basis for enantiomer binding and separation of a common β-blocker: crystal structure of cellobiohydrolase Cel7A with bound (S)-propranolol at 1.9 Å resolution (PMID:11114249); doi:10.1016/s0021-9673(99)00968-1; doi:10.1016/0014-5793(89)80136-x; Activity Studies and Crystal Structures of Catalytically Deficient Mutants of Cellobiohydrolase I fromTrichoderma reesei (PMID:8951380); High-resolution crystal structures reveal how a cellulose chain is bound in the 50 Å long tunnel of cellobiohydrolase I from Trichoderma reesei (PMID:9466911); Crystal structures of wild-type Trichoderma reesei Cel7A catalytic domain in open and closed states (PMID:27943301); Alleviating product inhibition in cellulase enzyme Cel7A (PMID:26302366); Mechanism of product inhibition for cellobiohydrolase Cel7A during hydrolysis of insoluble cellulose (PMID:26636743)
